Reaction: H2O + Benzyloxycarbonyl-Glu-Arg-7-amino-4-methylcoumarin <-> Benzyloxycarbonyl-Glu-Arg + 7-Amino-4-methylcoumarin (SABIO-RK)

Plasmodium falciparum: Cysteine endopeptidases (EC 3.4.22), Q9N6S8. Source: Characterization of native and recombinant falcipain-2, a principal trophozoite cysteine protease and essential hemoglobinase of Plasmodium falciparum (PMID 10887194).
  - Benzyloxycarbonyl-Glu-Arg-7-amino-4-methylcoumarin + H2O => 7-Amino-4-methylcoumarin + Benzyloxycarbonyl-Glu-Arg; tissue trophozoite; pH 5.5, 37 °C; kcat 0.128 s^-1, kcat/Km(Benzyloxycarbonyl-Glu-Arg-7-amino-4-methylcoumarin) 1140 M^-1 s^-1, concentration(unknown compound) 6e-10 to 7e-10 M, Km(Benzyloxycarbonyl-Glu-Arg-7-amino-4-methylcoumarin) 0.000112 M